MNXR172851: 3alpha-hydroxysteroid 3-dehydrogenase (Si-specific)

Reaction: NADH + 5alpha-Pregnanolone = 5alpha-Pregnanediol + NAD(+)
Not balanced or not checked.
Compounds:
- NADH (MNXM10; chebi:57945), C21H27N7O14P2, charge -2, SMILES NC(=O)C1=CN([C@@H]2O[C@H](COP(=O)([O-])OP(=O)([O-])OC[C@H]3O[C@@H](N4C=NC5=C4N=CN=C5N)[C@H](O)[C@@H]3O)[C@@H](O)[C@H]2O)C=CC1
- 5alpha-Pregnanolone (MNXM1100192; sabiorkM:31104)
- 5alpha-Pregnanediol (MNXM1100191; sabiorkM:31103)
- NAD(+) (MNXM8; chebi:57540), C21H26N7O14P2, charge -1, SMILES NC(=O)C1=CC=C[N+]([C@@H]2O[C@H](COP(=O)([O-])OP(=O)([O-])OC[C@H]3O[C@@H](N4C=NC5=C4N=CN=C5N)[C@H](O)[C@@H]3O)[C@@H](O)[C@H]2O)=C1
EC numbers: 1.1.1.50 (3alpha-hydroxysteroid 3-dehydrogenase (Si-specific))

The same reaction in each source database:
- SABIO-RK 15072: NADH + H+ + 5alpha-Pregnanolone = NAD+ + 5alpha-Pregnanediol
